LINC01515 (Homo sapiens): relations recorded in Comparative Toxicogenomics Database

LINC01515 is affected by Lactic Acid [PMID 30851411]; acrylamide [PMID 32763439]; aflatoxin B1 [PMID 30157460]; benzo[e]pyrene [PMID 30157460]; methapyrilene [PMID 30157460].